Pathway figure: Pathway of microRNA-7 in gastric cancer
Paper: Role of microRNA-7 in digestive system malignancy. Wan-Qun Chen, et al. World J Gastrointest Oncol. 2016 Jan 15;8(1):121-127. PMC4714141, F1
Text mining of the figure suggests these Homo sapiens genes: GC, IGF1R, EGFR, MTOR, CDH1

Caption: Pathway of microRNA-7 in gastric cancer. It has been revealed that miR-7 targets mainly IGF1R and EGFR. IGF1R: Insulin-like growth factor 1 receptor; EGFR: Epidermal growth factor receptor; GC: Gastric cancer; miR-7: MicroRNA-7; PI3K: Phosphoinositide 3-kinase; mTOR: Mammalian target of rapamycin.
